Organism: Rhizobiales
Source: RegPrecise 3
Regulator type: Transcription factor
Genomes: Mesorhizobium loti MAFF303099 (2 genes); Bradyrhizobium japonicum USDA 110 (1 genes)
Most common sites: ATCTGGTTCC-(14)-ATCTGGTTCT-(6)-GGAACCAAAG, AACTGGCACC-(13)-ATCTGGCACT-(6)-GGTGCCAGCC

Regulated gene orthologs, most conserved first:
- mviM (NADH-dependent dyhydrogenase): 1 of 2 genomes (mlr2436)
- iolE (rhizopine catabolism protein MocC): 1 of 2 genomes (mlr2437)
- PF00892 (Drug/metabolite transporter): 1 of 2 genomes (bll2900)

Regulog: Mll2434 - Rhizobiales
Regulator family: GntR/MocR
